UMP biosynthesis via de novo pathway in Bacillus pumilus (strain SAFR-032)

Class: Pyrimidine metabolism

Sub-pathway: (S)-dihydroorotate from bicarbonate
Step 2 of 3: Aspartate carbamoyltransferase catalytic subunit, gene pyrB (BPUM_1448), UniProt A8FD14, EC 2.1.3.2
  carbamoyl phosphate + L-aspartate = N-carbamoyl-L-aspartate + phosphate + H(+) [RHEA:20013]
  Function: Catalyzes the condensation of carbamoyl phosphate and aspartate to form carbamoyl aspartate and inorganic phosphate, the committed step in the de novo pyrimidine nucleotide biosynthesis pathway.
  Evidence for the pathway: by sequence model
Step 3 of 3: Dihydroorotase, gene pyrC (BPUM_1449), UniProt A8FD15, EC 3.5.2.3
  (S)-dihydroorotate + H2O = N-carbamoyl-L-aspartate + H(+) [RHEA:24296]
  Cofactors: Zn(2+)
  Evidence for the pathway: by sequence model

Sub-pathway: orotate from (S)-dihydroorotate (NAD(+) route)
Step 1 of 1: Dihydroorotate dehydrogenase B (NAD(+)), catalytic subunit, gene pyrD (BPUM_1453), UniProt A8FD19, EC 1.3.1.14
  (S)-dihydroorotate + NAD(+) = orotate + NADH + H(+) [RHEA:13513]
  Cofactors: FMN
  Location: Cytoplasm
Step 1 of 1: Dihydroorotate dehydrogenase B (NAD(+)), electron transfer subunit, gene pyrK (BPUM_1452), UniProt A8FD18
  Cofactors: [2Fe-2S] cluster, FAD
  Function: Responsible for channeling the electrons from the oxidation of dihydroorotate from the FMN redox center in the PyrD type B subunit to the ultimate electron acceptor NAD(+).
  Evidence for the pathway: by sequence model

Sub-pathway: UMP from orotate
Step 1 of 2: Orotate phosphoribosyltransferase, gene pyrE (BPUM_1455), UniProt A8FD21, EC 2.4.2.10
  orotidine 5'-phosphate + diphosphate = orotate + 5-phospho-alpha-D-ribose 1-diphosphate [RHEA:10380]
  Cofactors: Mg(2+)
  Evidence for the pathway: by sequence model
Step 2 of 2: Orotidine 5'-phosphate decarboxylase, gene pyrF (BPUM_1454), UniProt A8FD20, EC 4.1.1.23
  orotidine 5'-phosphate + H(+) = UMP + CO2 [RHEA:11596]
  Evidence for the pathway: by sequence model
